Curated chemical-gene interactions, Comparative Toxicogenomics Database
Organism: Mus musculus

Effects on cell and tissue processes:
- [procymidone affects bile acid metabolic process] which results in decreased abundance of the compound, in Serum (PMID 36764477)
- [Methamphetamine results in decreased regulation of bile acid metabolic process] which results in decreased abundance of the compound, in Cecum (PMID 35688268)
- [obeticholic acid results in decreased regulation of bile acid metabolic process] which results in decreased abundance of the compound, in Cecum (PMID 35688268)

Compound: ursocholic acid (MeSH C030712)
